Organism: Bos taurus
Source: UbiBrowser, known E3 ligase substrates

Substrates (1):
- AURKB (aurora kinase B): PMID 22199232

E3 family: BTB_3
E3 ubiquitin ligase: KLHL21 (kelch like family member 21)
